MNXR99783: reaction in the MetaNetX namespace

Reaction: UDP (MNXM1102128) + Lncl4fn4m2masn (MNXM164894) = UDP-alpha-D-galactose (MNXM1104754) + Ncl4fn4m2masn (MNXM165000)
Not balanced or not checked.
Compounds:
- UDP (MNXM1102128; chebi:58223), C9H11N2O12P2, charge -3, SMILES O=C1C=CN([C@@H]2O[C@H](COP(=O)([O-])OP(=O)([O-])[O-])[C@@H](O)[C@H]2O)C(=O)N1
- Lncl4fn4m2masn (MNXM164894; biggM:lncl4fn4m2masn)
- UDP-alpha-D-galactose (MNXM1104754; chebi:66914), C15H22N2O17P2, charge -2, SMILES O=C1C=CN([C@@H]2O[C@H](COP(=O)([O-])OP(=O)([O-])O[C@H]3O[C@H](CO)[C@H](O)[C@H](O)[C@H]3O)[C@@H](O)[C@H]2O)C(=O)N1
- Ncl4fn4m2masn (MNXM165000; biggM:ncl4fn4m2masn)

The same reaction in each source database:
- BiGG G14N12g: H+ + UDP C9H11N2O12P2 + Lncl4fn4m2masn[g] = UDPgalactose + Ncl4fn4m2masn[g]
